Protein: Mkln1 (muskelin 1, intracellular mediator containing kelch motifs)
Organism: Mus musculus
Source: PhosphoSitePlus regulatory sites
Protein type: Cell adhesion; Motility/polarity/chemotaxis
UniProt: O89050

Modified sites with a known effect (2):
- S324 phosphorylation: TEKENGPsARSCHKM | domain Kelch_3 | function: molecular association, regulation | protein binding: MKLN1 (induced) | note: mutation inhibited MKLN1 self-association | PMID 17049906
- T515 phosphorylation: MVPMTGFtQRATIDP | function: molecular association, regulation | protein binding: MKLN1 (induced) | note: mutation inhibited MKLN1 self-association | PMID 17049906
